# glnS

Organism: Escherichia coli K-12 MG1655
Source: RegulonDB 14.5
Location: 706093-707757, forward strand
Promoter sequences: the transcription start is the capital letter

Genes in order:
1. glnS (b0680): glutamine—tRNA ligase

Transcription units:
- glnS, from promoter glnSp2 (sigma70), start -94 from glnS, sequence aagcggtggagatcttctctgccgctttttttttcatcaatcatccccataatccttgttAgattatcaattttaaaaaac; ends at a mapped terminator. Strong evidence, PMID 16818608, 6086662, 6288695.
- glnS, from promoter glnSp (sigma32), start -94 from glnS, sequence aagcggtggagatcttctctgccgctttttttttcatcaatcatccccataatccttgttAgattatcaattttaaaaaac; ends at a mapped terminator. Strong evidence, PMID 16818608, 6086662, 6288695.
- glnS, from promoter glnSp1, start -33 from glnS, sequence gattatcaattttaaaaaactaacagttgtcagcctgtcccgcttataagatcatacgccGttatacgttgtttacgcttt; ends at a mapped terminator. Strong evidence, PMID 6086662, 6288695.
